Autophagy initiates host immunity and Toxoplasma immune evasion
Strategies Developed by Toxoplasma gondii to Survive in the Host. Wanbo Zhu, et al. Front Microbiol. 2019;10:899. PMC6497798, F1

Autophagy initiates host immunity and Toxoplasma immune evasion. The host eliminates intracellular Toxoplasma through autophagy proteins in two ways: the canonical CD40-CD40L-mediated and the noncanonical IFN-γ-dependent autophagy pathways. Toxoplasma can evade elimination through host autophagy by following means. (A) In the canonical autophagy pathway, MIC3, and MIC6 secreted from Toxoplasma phosphorylate EGFR and activate the PI3K/AKT signaling pathway, which has an impact on LC3 function. The activation of FAK-Src through Toxoplasma invasion prevents this parasite from being targeted. (B) ROP5, ROP18, and GRA7 form a complex with ROP17 and load onto the PVM, inactivating IRGs through phosphorylation.

Text mining of the figure suggests these Homo sapiens genes: SRC, STAT3, CD40, EIF2A
Text mining of the figure suggests these Mus musculus genes: Src, Stat3, Cd40, Eif2a
